Dihydropteroate synthase (folP, b3177, UniProt P0AC13); also called DHPS, Dihydropteroate pyrophosphorylase

Organism: Escherichia coli K-12 MG1655
EC: 2.5.1.15
General function: Involved in dihydropteroate synthase activity
Specific function: DHPS catalyzes the formation of the immediate precursor of folic acid. It is implicated in resistance to sulfonamide

Metabolites:
6-Hydroxymethyl dihydropterin; 6-Hydroxymethyl-dihydropterin pyrophosphate; 7,8-Dihydropteroic acid; p-Aminobenzoic acid; Pyrophosphate; Water

Gene Ontology:
Function: catalytic activity; dihydropteroate synthase activity; transferase activity; transferase activity, transferring alkyl or aryl (other than methyl) groups
Process: cellular aromatic compound metabolic process; cellular metabolic process; folic acid and derivative biosynthetic process; folic acid and derivative metabolic process; metabolic process; pteridine and derivative metabolic process

References:
PMID 9187658, PMID 9278503, PMID 1522070, PMID 16738553, PMID 8304179, PMID 1657875